Antitumor Activity of Nitazoxanide against Colon Cancers: Molecular Docking and Experimental Studies Based on Wnt/Beta-Catenin Signaling Inhibition
Antitumor Activity of Nitazoxanide against Colon Cancers: Molecular Docking and Experimental Studies Based on Wnt/β-Catenin Signaling Inhibition. Noha M. Abd El-Fadeal, et al. Int J Mol Sci. 2021 May;22(10):5213. PMC8156814, F5

Colorectal cancer Wnt signaling pathway. Graph created by KEGG and Reactome bioinformatic databases.

Text mining of the figure suggests these Homo sapiens genes: CASP3, CASP9, BAD, APC, RHO, CCND1
Text mining of the figure suggests these Mus musculus genes: Casp3, Casp9, Bad, Apc, Rho, Ccnd1
